# ethylenediaminetetraacetate,FMNH2:O2 oxidoreductase (glyoxylate-forming)
KEGG reaction R11454

Equation:
EDTA + Reduced FMN + Oxygen <=> Ethylenediaminetriacetic acid + Glyoxylate + FMN + H2O

Compounds:
  H2O (C00001, H2O)
  Oxygen (C00007, O2)
  Glyoxylate (C00048, C2H2O3)
  FMN (C00061, C17H21N4O9P)
  EDTA (C00284, C10H16N2O8)
  Reduced FMN (C01847, C17H23N4O9P)
  Ethylenediaminetriacetic acid (C21396, C8H14N2O6)

Substrate-product pairs:
  EDTA / Ethylenediaminetriacetic acid (RC01349)

Enzymes:
  ethylenediaminetetraacetate monooxygenase (EC 1.14.14.33)

Comment:
  the first step of two-step reaction (see R11456, R11454+R11455)

Cross-references:
  RHEA: 49763
